ganglioside-induced differentiation-associated protein 1
KEGG ortholog K22077
Symbol: GDAP1

Diseases
  Charcot-Marie-Tooth disease (H00264)

Functional classification
  KEGG Orthology (KO) > Brite Hierarchies > Protein families: genetic information processing > Mitochondrial biogenesis
  Mitochondrial biogenesis > Mitochondrial quality control factors > Mitochondrial dynamics > Fission and Fusion factors

Genes in model organisms
  Homo sapiens (human): GDAP1, GDAP1L1
  Mus musculus (house mouse): Gdap1, Gdap1l1
  Drosophila melanogaster (fruit fly): Gdap1
  Arabidopsis thaliana (thale cress): AT1G77290
  Rattus norvegicus (rat): Gdap1l1, Gdap1
  Danio rerio (zebrafish): gdap1, gdap1l1
  Oryza sativa japonica (Japanese rice): 4335902

References
  Crimella C et al. The GST domain of GDAP1 is a frequent target of mutations in the dominant form of axonal Charcot Marie Tooth type 2K. J Med Genet 47:712-6 (2010) doi:10.1136/jmg.2010.077909
